One subsystem of OptFlux repository model iLB1027, a genome-scale metabolic model of an organism that the file does not name: 1 reaction and 1 gene.
The model file names no subsystems; reactions are grouped by the subsystem or pathway that their identifiers have in BiGG, VMH, KEGG or MetaCyc, so a group may be only a fragment of its pathway.

- Ornithine + Carbamoyl phosphate ⇌ Phosphate + L-Citrulline + H+ in the mitochondrion. ornithine carbamoyltransferase, mitochondrial (EC 2.1.3.3), encoded by G_305170.

Subsystem: Arginine and proline metabolism;Urea cycle and metabolism of amino groups